Organism: Bacillus subtilis 168
Source: DBTBS 4.1

Genes
Genes Synonyms Direction Genome position Function COG ID
yxaA
- 4111097..4112245

 
yxaB
- 4110949..4111980 COG5039GM

Operon evidence: Northern blotting (2.4 kb transcript; RT-PCR
Reference: Yoshida K, et al. (2000), Nagorska K, et al. (2008)
Comments: Internal promoter in front of yxaB, leading to a 1.0 kb monocistronic transcript.

Promoters

Binding factor Regulation Location Absolute position Binding seq.(cis-element) Experimental evidence
AbrB Negative -68:-21 4113282..4113329 TTTTTATTTAAATTTTTACCATATTGCATGGTATGTATTTCCAGATCA Nagorska K, et al. (2008): DB RG FT
SigA Promoter -43:+8 4113254..4113304 GCATGGTATGTATTTCCAGATCAATTATGGTACATTGGAGATCAATAGGTT Nagorska K, et al. (2008): 5' RACE
SigB Promoter -48:+11 4112012..4112070 GATGCACATGCCAATGCATAGCCATCCTTCTTTTTGGGTAGAGACAGTTAACACACAAT Nagorska K, et al. (2008): 5' RACE, DB RG

Terminator

Terminator sequence Absolute position Position from stop codon Free energy [kcal/mol] Downstream of
AAAAAGACTGCCCTCCCCCGGGGCAGTCTTTCTTTGTTAAATA
     >>>>>>>>>     <<<<<<<<<
4110918..4110940
9..31
-18.9
yxaB

Regulated operon: yxaAB
